UDP-N-acetyl-alpha-D-glucosamine biosynthesis in Brucella canis (strain ATCC 23365 / NCTC 10854 / RM-666)

Class: Nucleotide-sugar biosynthesis

Sub-pathway: N-acetyl-alpha-D-glucosamine 1-phosphate from alpha-D-glucosamine 6-phosphate (route II)
Step 2 of 2: Bifunctional protein GlmU, gene glmU (BCAN_B0583), UniProt A9MBM3, EC 2.7.7.23, 2.3.1.157
  alpha-D-glucosamine 1-phosphate + acetyl-CoA = N-acetyl-alpha-D-glucosamine 1-phosphate + CoA + H(+) [RHEA:13725]
  N-acetyl-alpha-D-glucosamine 1-phosphate + UTP + H(+) = UDP-N-acetyl-alpha-D-glucosamine + diphosphate [RHEA:13509]
  Cofactors: Mg(2+)
  Location: Cytoplasm
  Evidence for the pathway: by sequence model

Sub-pathway: UDP-N-acetyl-alpha-D-glucosamine from N-acetyl-alpha-D-glucosamine 1-phosphate
Step 1 of 1: Bifunctional protein GlmU, gene glmU (BCAN_B0583), UniProt A9MBM3, EC 2.7.7.23, 2.3.1.157
  alpha-D-glucosamine 1-phosphate + acetyl-CoA = N-acetyl-alpha-D-glucosamine 1-phosphate + CoA + H(+) [RHEA:13725]
  N-acetyl-alpha-D-glucosamine 1-phosphate + UTP + H(+) = UDP-N-acetyl-alpha-D-glucosamine + diphosphate [RHEA:13509]
  Cofactors: Mg(2+)
  Location: Cytoplasm
  Function: Catalyzes the last two sequential reactions in the de novo biosynthetic pathway for UDP-N-acetylglucosamine (UDP-GlcNAc). The C-terminal domain catalyzes the transfer of acetyl group from acetyl coenzyme A to glucosamine-1-phosphate (GlcN-1-P) to produce N-acetylglucosamine-1-phosphate (GlcNAc-1-P), which is converted into UDP-GlcNAc by the transfer of uridine 5-monophosphate (from uridine 5-triphosphate), a reaction catalyzed by the N-terminal domain.
  Evidence for the pathway: by sequence model
